Relations of Homo sapiens MACROD2 in Comparative Toxicogenomics Database, through Pathway Commons
Pathway Commons computed the links between genes from records about chemicals. Many just mean that two genes share a chemical or a treatment in the cited papers.

MACROD2 has its expression controlled by NOG [PMID 27188386].
MACROD2 is affected by 4,4'-sulfonyldiphenol [PMID 31601247]; Aflatoxin B2 alpha [PMID 30157460]; Lasiocarpine [PMID 32234424]; N(alpha)-methyl-L-tryptophan [PMID 31054353]; N-Nitrosopyrrolidine [PMID 32234424, 35690182]; O-methyleugenol [PMID 32234424, 35690182]; aflatoxin B1 [PMID 20106945, 22100608, 27153756, 30157460, 32234424, 35690182]; amiodarone [PMID 19774075]; benzo[a]pyrene [PMID 20106945, 27901495, 30157460, 32234424, 35690182]; bisphenol A [PMID 31601247]; butanal [PMID 26079696]; butane-2,3-dione [PMID 30710127]; cyclosporin A [PMID 20106945]; dorsomorphin [PMID 27188386]; entinostat [PMID 26272509, 27188386]; fulvestrant [PMID 31601247]; malathion [PMID 37047231]; methylmercury chloride [PMID 28001369]; nickel atom [PMID 24768652, 25583101]; panobinostat [PMID 26272509, 27188386]; paracetamol [PMID 26690555]; phenylmercury acetate [PMID 26272509, 27188386]; propanal [PMID 26079696]; silicon dioxide [PMID 25895662]; sunitinib [PMID 31533062].
MACROD2 is affected by trichostatin A [PMID 24935251, 26272509, 27188386]; triclosan [PMID 30510588]; valproic acid [PMID 23179753, 25979313, 26272509, 27188386, 29154799].